# tRNA modification GTPase MnmE (gene MNME, UniProt Q6G1K8, HMDBP13544)

Organism: Bartonella henselae str. Houston-1
EC: 3.6.-.-
Specific function: Exhibits a very high intrinsic GTPase hydrolysis rate. Involved in the addition of a carboxymethylaminomethyl (cmnm) group at the wobble position (U34) of certain tRNAs, forming tRNA-cmnm(5)s(2)U34.
Domains: MMR_HSR1 (PF01926), TrmE_N (PF10396), MnmE_helical (PF12631)

## Associated metabolites
Formyltetrahydrofolate

## Gene Ontology
Biological process: tRNA modification
Cellular component: cytoplasm
Molecular function: metal ion binding; GTPase activity; GTP binding

## References
PMID 15210978